EC 1.2.1.5: aldehyde dehydrogenase [NAD(P)+] (BRENDA) (part 2 of 4)
Reaction: an aldehyde + NAD(P)+ + H2O = a carboxylate + NAD(P)H + H+

Protein in Rattus norvegicus: studied in [Senior 1988, Evces 1989, Jeng 1991, Rietveld 1987, Lindahl 1985, Perozich 2000, Mali 2016]; Aldh2 (P11884) (male Wistar rats) [Szoecs 2007]
Natural substrates and products in Rattus norvegicus: the enzyme plays a role in oxidation of a variety of aldehydes generated by lipid metabolism [Evces 1989]
Substrates and products in Rattus norvegicus: acetaldehyde + 3-pyridine aldehyde adenine dinucleotide phosphate -> acetate + ? [Senior 1988]; acetaldehyde + acetylpyridine adenine dinucleotide -> acetate + ? [Senior 1988]; acetaldehyde + deamino-NAD+ + H2O -> acetate + deamino-NADH + H+ [Senior 1988]; acetaldehyde + NAD+ + H2O -> acetate + NADH + H+ [Senior 1988]; acetaldehyde + NADP+ + H2O -> acetate + NADPH + H+ [Senior 1988, Evces 1989]; acetaldehyde + thio-NAD+ + H2O -> acetate + thio-NADH + H+ [Senior 1988]; acetaldehyde + thio-NADP+ -> acetate + ? [Senior 1988]; formaldehyde + NAD+ + H2O -> formate + NADH + H+ [Senior 1988]; formaldehyde + NADP+ + H2O -> formate + NADPH + H+ [Senior 1988]; n-butanal + NAD+ + H2O -> butanoate + NADH + H+ [Senior 1988]; n-pentanal + NAD+ + H2O -> n-pentanoate + NADH + H+ [Senior 1988]; propanal + NAD+ + H2O -> propionate + NADH + H+ [Senior 1988, Evces 1989, Jeng 1991, Lindahl 1985, Perozich 2000]; 2,5-dihydroxybenzaldehyde + NADP+ + H2O -> 2,5-dihydroxybenzoate + NADPH + H+ [Evces 1989]; 2-methylbutyraldehyde + NAD+ + H2O -> 2-methylbutyrate + NADH + H+ [Evces 1989]; 3-hydroxybenzaldehyde + NADP+ + H2O -> 3-hydroxybenzoate + NADPH + H+ [Evces 1989]; 4-carboxybenzaldehyde + NADP+ + H2O -> 4-carboxybenzoate + NADPH + H+ [Evces 1989]; 4-chlorobenzaldehyde + NADP+ + H2O -> 4-chlorobenzoate + NADPH + H+ [Evces 1989, Rietveld 1987]; 4-nitrobenzaldehyde + NAD+ + H2O -> 4-nitrobenzoate + NADH + H+ [Evces 1989]; benzaldehyde + NADP+ -> benzoate + NADPH [Evces 1989, Lindahl 1985, Perozich 2000]; dodecanal + NADP+ + H2O -> dodecanoate + NADPH + H+ [Evces 1989]; hexanal + NAD+ + H2O -> hexanoate + NADH + H+ [Evces 1989]; isobutanal + NAD+ + H2O -> isobutyrate + NADH + H+ [Evces 1989]; nonanal + NADP+ + H2O -> nonanoate + NADPH + H+ [Evces 1989]; octanal + NAD+ + H2O -> octanoate + NADH + H+ [Evces 1989]; phenylacetaldehyde + NADP+ + H2O -> phenylacetate + NADPH + H+ [Evces 1989]; 2-bromobenzaldehyde + NAD+ + H2O -> 2-bromobenzoate + NADH + H+ [Rietveld 1987]; 2-chlorobenzaldehyde + NAD+ + H2O -> 2-chlorobenzoate + NADH + H+ [Rietveld 1987]; 2-fluorobenzaldehyde + NAD+ + H2O -> 2-fluorobenzoate + NADH + H+ [Rietveld 1987]; 4-bromobenzaldehyde + NAD+ + H2O -> 4-bromobenzoate + NADH + H+ [Rietveld 1987]; 4-fluorobenzaldehyde + NAD+ + H2O -> 4-fluorobenzoate + NADH + H+ [Rietveld 1987]; 4-iodobenzaldehyde + NADP+ + H2O <=> 4-iodobenzoate + NADPH + H+ [Rietveld 1987]; benzaldehyde + NAD+ + H2O -> benzoate + NADH + H+ [Rietveld 1987]; benzaldehyde + NADP+ + H2O -> benzoate + NADPH + H+ [Szoecs 2007]
Cofactors in Rattus norvegicus: NAD+ (prefers NADP+ over NAD+) [Lindahl 1985]; NADP+ (prefers NADP+ over NAD+) [Lindahl 1985]
Inhibitors (-) in Rattus norvegicus: Chloral hydrate [Senior 1988]; Disulfiram [Senior 1988, Mali 2016]; Disulfiram (0.025 mM, 99% inhibition of activity with NADP+, 80% inhibition of activity with activity with NAD+) [Evces 1989]; Disulfiram (0.025 mM or 0.05 mM, 99% inhibition of activity with NADP+, 60% inhibition of activity with NAD+) [Lindahl 1985]; NADH [Perozich 2000]; benomyl (potent irreversible inhibitor of ALDH. Benomyl increases superoxide production as much as nitroglycerin) [Szoecs 2007]; nitroglycerin (induces nitrate tolerance. Expression and activity of ALDH-2 is decreased in nitrate-tolerant rats) [Szoecs 2007]; 4-hydroxy-2-nonenal [Mali 2016]
Ki in Rattus norvegicus: 0.012 mM for Disulfiram (with respect to NADP+) [Senior 1988]; 0.069 mM for Disulfiram (with respect to NAD+) [Senior 1988]; 0.19 mM for Chloral hydrate (with respect to NAD+) [Senior 1988]; 0.2 mM for Chloral hydrate (with respect to NADP+) [Senior 1988]
KM in Rattus norvegicus: 0.003 mM for NAD+ [Evces 1989]; 0.2 mM for benzaldehyde (enzyme from cornea, reaction with NADP+) [Evces 1989]; 0.3 mM for benzaldehyde (enzyme from HTC hepatoma cells, reaction with NADP+) [Evces 1989]; 0.42 mM for NADP+ [Evces 1989]; 2.7 mM for propanal (enzyme from HTC hepatoma cells, reaction with NAD+) [Evces 1989]; 3 mM for NAD+ (enzyme from cornea, reaction with propanal) [Evces 1989]; 5.7 mM for propanal (enzyme from cornea, reaction with NAD+) [Evces 1989]; 35 mM for NAD+ (enzyme from HTC hepatoma cells, reaction with propanal) [Evces 1989]; 240 mM for NADP+ (enzyme from HTC hepatoma cells, reaction with benzaldehyde) [Evces 1989]; 260 mM for NADP+ (enzyme from cornea, reaction with benzaldehyde) [Evces 1989]; 0.00039 mM for propanal [Jeng 1991]; 0.074 mM for NAD+ [Jeng 1991]; 0.006 mM for 2-Chlorobenzaldehyde (enzyme I) [Rietveld 1987]; 0.008 mM for 2-Fluorobenzaldehyde (enzyme I) [Rietveld 1987]; 0.012 mM for 4-Fluorobenzaldehyde (enzyme I) [Rietveld 1987]; 0.012 mM for 2-Bromobenzaldehyde (enzyme I) [Rietveld 1987]; 0.02 mM for benzaldehyde (enzyme I) [Rietveld 1987]; 0.031 mM for 4-Chlorobenzaldehyde (enzyme I) [Rietveld 1987]; 0.039 mM for 4-bromobenzaldehyde (enzyme I) [Rietveld 1987]; 0.063 mM for 2-Chlorobenzaldehyde (enzyme III) [Rietveld 1987]; 0.067 mM for 2-Bromobenzaldehyde (enzyme III) [Rietveld 1987]; 0.081 mM for 4-iodobenzaldehyde (enzyme I) [Rietveld 1987]; 0.241 mM for 4-iodobenzaldehyde (enzyme III) [Rietveld 1987]; 0.379 mM for 2-Bromobenzaldehyde (enzyme II) [Rietveld 1987]; 0.616 mM for 4-bromobenzaldehyde (enzyme II) [Rietveld 1987]; 0.617 mM for 4-bromobenzaldehyde (enzyme III) [Rietveld 1987]; 0.703 mM for 2-Fluorobenzaldehyde (enzyme II) [Rietveld 1987]; 0.733 mM for benzaldehyde (enzyme III) [Rietveld 1987]; 0.822 mM for 2-Fluorobenzaldehyde (enzyme III) [Rietveld 1987]; 0.826 mM for 4-Chlorobenzaldehyde (enzyme II) [Rietveld 1987]; 0.859 mM for 4-Fluorobenzaldehyde (enzyme III) [Rietveld 1987]; 1.103 mM for 4-iodobenzaldehyde (enzyme II) [Rietveld 1987]; 1.159 mM for 4-Chlorobenzaldehyde (enzyme III) [Rietveld 1987]; 1.805 mM for benzaldehyde (enzyme II) [Rietveld 1987]; 2.057 mM for 4-Fluorobenzaldehyde (enzyme II) [Rietveld 1987]; 0.02 mM for NAD+ (reaction with propanal) [Lindahl 1985]; 0.3 mM for benzaldehyde [Lindahl 1985]; 0.35 mM for NADP+ (reaction with benzaldehyde) [Lindahl 1985]; 2.9 mM for propanal [Lindahl 1985]
Specific activity in Rattus norvegicus: 0.212 µmol/min/mg (activity with NADP+) [Senior 1988]; 0.378 µmol/min/mg (activity with NAD+) [Senior 1988]; 110.5 µmol/min/mg (liver enzyme) [Evces 1989]; 17.91 µmol/min/mg [Lindahl 1985]
Localisation in Rattus norvegicus: mitochondrion [Senior 1988, Jeng 1991, Mali 2016]; microsome (enzyme III) [Rietveld 1987]; mitochondrion (enzyme I and II) [Rietveld 1987]
Source tissue in Rattus norvegicus: liver [Senior 1988, Evces 1989, Jeng 1991, Rietveld 1987]; cornea [Evces 1989]; HTC cell [Evces 1989, Lindahl 1985]; aorta [Szoecs 2007]; addition of ALDH to RASM cell homogenates significantly decreases NO consumption [Szoecs 2007]; smooth muscle [Szoecs 2007]; cardiomyocyte [Mali 2016]; H9c2 cell [Mali 2016]
Variants in Rattus norvegicus: E140D (Km-value for NADP+ is about half that of the native enzyme, Km-value for NAD+ is about 3.1fold that of the native enzyme, Km-value for benzaldehyde is about 1.4fold that of the native enzyme, Km-value for propanal is about 1.9fold that of the native enzyme. The coenzyme preference NADP+/NAD+ is 3.2, compared to 3.4 for the native enzyme) [Perozich 2000]; E140N (Km-value for NADP+ is about 10% of that of the native enzyme, Km-value for NAD+ is about 3.2fold that of the native enzyme, Km-value for benzaldehyde is about 1.2fold that of the native enzyme, Km-value for propanal is about 2.3fold that of the native enzyme. The coenzyme preference NADP+/NAD+ is 4.2, compared to 3.4 for the native enzyme) [Perozich 2000]; E140Q (Km-value for NADP+ is about 10% of that of the native enzyme, Km-value for NAD+ is about 7.9fold that of the native enzyme, Km-value for benzaldehyde is about 1.6fold that of the native enzyme, Km-value for propanal is about 1.1fold that of the native enzyme. The coenzyme preference NADP+/NAD+ is 2.8, compared to 3.4 for the native enzyme) [Perozich 2000]; E140T (Km-value for NADP+ is about 20% of that of the native enzyme, Km-value for NAD+ is about 15.3fold that of the native enzyme, Km-value for benzaldehyde is about 60% of that of the native enzyme, Km-value for propanal is about 1.4fold that of the native enzyme. The coenzyme preference NADP+/NAD+ is 5.8, compared to 3.4 for the native enzyme) [Perozich 2000]; G192A (Km-value for NADP+ is about half that of the native enzyme, Km-value for NAD+ is about 70% of that of the native enzyme, Km-value for benzaldehyde is about 90% of that of the native enzyme, Km-value for propanal is about 45% of that of the native enzyme) [Perozich 2000]; K137Q (Km-value for NADP+ is about 2.4fold that of the native enzyme, Km-value for NAD+ is about 16fold that of the native enzyme, Km-value for benzaldehyde is about 1.2fold that of the native enzyme, Km-value for propanal is about 95% of that of the native enzyme. The coenzyme preference NADP+/NAD+ is 1.1, compared to 3.4 for the native enzyme) [Perozich 2000]
Subunits in Rattus norvegicus: tetramer (4 * 60000, SDS-PAGE) [Senior 1988]; dimer (2 * 51000, SDS-PAGE) [Evces 1989]
Molecular weight in Rattus norvegicus: 60000 Da (4 * 60000, SDS-PAGE) [Senior 1988]; 240000 Da (sucrose density gradient centrifugation) [Senior 1988]; 51000 Da (2 * 51000, SDS-PAGE) [Evces 1989]; 100000 Da (gel filtration) [Evces 1989]; 110000 Da (gel filtration) [Lindahl 1985]
pH optimum in Rattus norvegicus: 6.4 [Senior 1988]; 8.5 (activity with NADP+) [Evces 1989]; 10 (activity with NAD+, broad plateau from pH 5 to 8 followed by a sharp increase in activity to pH 10) [Evces 1989]; 8.5 (reaction with benzaldehyde and NADP+) [Lindahl 1985]
pH range in Rattus norvegicus: 6.2-6.7 (pH 6.2: about 80% of maximal activity, pH 6.7: about 80% of maximal activity) [Senior 1988]
Thermal stability in Rattus norvegicus: 55 °C (20 min, complete inactivation) [Senior 1988]; 55 °C (4 min, 98% loss of activity) [Evces 1989]; 55 °C (half-life: 8 min) [Jeng 1991]; 55 °C (less than 10% of the activity with NAD+ and NADP+ remains after 2 min) [Lindahl 1985]
Storage in Rattus norvegicus: 0-1°C, stable for 1 week [Senior 1988]
Cloning in Rattus norvegicus: expression in Escherichia coli [Jeng 1991]
Application in Rattus norvegicus: reduced ALDH-2 activity and expression leads to decreased nitroglycerin bioconversion. ALDH is an important physiological inhibitory factor of superoxide production [Szoecs 2007]
Names used in Rattus norvegicus: aldehyde dehydrogenase 2 [Szoecs 2007]; ALDH2 [Szoecs 2007, Mali 2016]

Protein in Saccharomyces cerevisiae: ALDH1, ALDH2 and ALDH5 [Wang 1998]; studied in [Rietveld 1987, Tamaki 1982, Tamaki 1977, Bostian 1978, Boubekeur 2001, Szoecs 2007, Aquino Neto 2011, BRENDA reference 762793]; ALD4 (P46367) [Zhang 2020]
Reaction and mechanism in Saccharomyces cerevisiae: an aldehyde + NAD(P)+ + H2O = a carboxylate + NAD(P)H + H+ (ordered bi bi mechanism with NAD+ as the leading substrate) [Bostian 1978]
Natural substrates and products in Saccharomyces cerevisiae: acetaldehyde + NAD(P)+ + H2O => acetate + NAD(P)H + H+ [Boubekeur 2001]; acetaldehyde + NAD+ + H2O -> acetate + NADH + H+ [Zhang 2020]; acetaldehyde + NADP+ + H2O -> acetate + NADPH + H+ [Zhang 2020]
Substrates and products in Saccharomyces cerevisiae: acetaldehyde + NAD+ + H2O -> acetate + NADH + H+ [Wang 1998, Tamaki 1977, Zhang 2020]; benzaldehyde + NAD+ + H2O -> benzoate + NADH + H+ (ALDH2 is very active, low activity with ALDH1 and ALDH5) [Wang 1998]; propanal + NAD+ + H2O -> propionate + NADH + H+ [Wang 1998, Tamaki 1977]; 2-bromobenzaldehyde + NAD+ + H2O -> 2-bromobenzoate + NADH + H+ [Rietveld 1987]; 2-chlorobenzaldehyde + NAD+ + H2O -> 2-chlorobenzoate + NADH + H+ [Rietveld 1987]; 2-fluorobenzaldehyde + NAD+ + H2O -> 2-fluorobenzoate + NADH + H+ [Rietveld 1987]; benzaldehyde + NAD+ + H2O -> benzoate + NADH + H+ [Rietveld 1987, Tamaki 1982, Tamaki 1977, Bostian 1978]; acetaldehyde + NAD+ + H2O => acetate + NADH + H+ [Tamaki 1982]; formaldehyde + NAD+ + H2O -> formate + NADH + H+ [Tamaki 1982, Tamaki 1977]; glycolaldehyde + NAD+ -> glycolate + NADH [Tamaki 1982, Tamaki 1977, Bostian 1978]; hexanal + NAD+ + H2O -> hexanoate + NADH + H+ [Tamaki 1982, Tamaki 1977]; isobutanal + NAD+ + H2O -> isobutyrate + NADH + H+ [Tamaki 1982, Tamaki 1977]; malonic semialdehyde + NAD+ -> ? [Tamaki 1982]; n-butanal + NAD+ + H2O -> butanoate + NADH + H+ [Tamaki 1982, Tamaki 1977]; n-pentanal + NAD+ + H2O -> n-pentanoate + NADH + H+ [Tamaki 1982, Tamaki 1977]; propanal + NAD+ + H2O => propionate + NADH + H+ [Tamaki 1982]; succinic semialdehyde + NAD+ -> ? + NADH [Tamaki 1982, Tamaki 1977]; glutaraldehyde + NAD+ -> glutarate + NADH [Tamaki 1977]; glyceraldehyde + NAD+ + H2O -> glycerate + NADH + H+ [Tamaki 1977]; malondialdehyde + NAD+ -> ? + NADH [Tamaki 1977]; glycolaldehyde + NADP+ + H2O -> glycolate + NADPH + H+ [Bostian 1978]; benzaldehyde + NADP+ + H2O -> benzoate + NADPH + H+ [Szoecs 2007]; acetaldehyde + NADP+ + H2O -> acetate + NADPH + H+ [Zhang 2020]
Cofactors in Saccharomyces cerevisiae: NAD+ [Tamaki 1982, BRENDA reference 762793]; NADP+ [Tamaki 1982, Zhang 2020, BRENDA reference 762793]; NAD+ preferred before NADP+ [Zhang 2020]
Metals and ions in Saccharomyces cerevisiae: CaCl2 (30 mM, 3.8fold stimulation of activity of ALDH1) [Wang 1998]; KCl (120 mM: 40fold increase of activity of ALDH5 with NAD+. 16 mM: 20fold increase of activity of enzyme ALDH5 with NADP+. No stimulation of the activity of enzyme form ALDH1) [Wang 1998]; Mg2+ (20 mM MgCl2, 2.8fold stimulation of activity of ALDH1) [Wang 1998]; MnCl2 (2 mM, 2.1fold stimulation of activity of ALDH1) [Wang 1998]; K+ (activates) [Boubekeur 2001]; K+ activates [Zhang 2020]
Inhibitors (-) in Saccharomyces cerevisiae: ZnCl2 (50% inhibition at 0.035 mM, enzyme form ALDH1) [Wang 1998]; benzoate (non-competitive with respect to either NAD+ or benzaldehyde) [Bostian 1978]; NADH (competitive with respect to NAD+ and non-competitive with respect to either benzaldehyde or glycolaldehyde) [Bostian 1978]; kolaflavanone (the enzyme shows crucial non-canonical and non-catalytic interaction with kolaflavanone, a component of kolaviron, and a major bioflavonoid isolated from Garcinia kola (Bitter kola). The enzyme has one binding site for kolaflavanone with a binding constant (Ka) of 25700 l/mol and effective Forster resonance energy transfer (FRET) of 4.87 nm. The bonding process is enthalpically driven and the reaction not spontaneous. The flavonoid bonding slightly perturbed the secondary and tertiary structures of ALDH that is tryptophangated. The interaction is regulated by both diffusion and ionic strength. Kolaflavanone has a marked effect on the ellipticity of ALDH structure. Molecular docking shows that the binding of kolaflavanone is at the active site of ALDH and the participation of some amino acid residues in the complex formation. Protein-ligand interaction analysis, kinetics, detailed overview. The profiles of atomic fluctuations indicates the rigidity of the ligand-binding site during the simulation. With these, ALDH is hereby proposed as a subtle nanoparticle determinant of kolaviron bioavailability and efficacy. Temperature dependency of ligand-protein binding, Stern-Volmer dynamic quenching constants, and thermodynamic parameters. Binding is reduced by Na+) [BRENDA reference 762793]
KM in Saccharomyces cerevisiae: 0.01 mM for acetaldehyde (reaction with NADP+, enzyme form ALDH2) [Wang 1998]; 0.013 mM for propanal (reaction with NAD+, enzyme form ALDH2) [Wang 1998]; 0.017 mM for propanal (reaction with NADP+, enzyme form ALDH2) [Wang 1998]; 0.024 mM for acetaldehyde (reaction with NADP+, enzyme form ALDH1) [Wang 1998]; 0.03 mM for propanal (reaction with NADP+, enzyme form ALDH1) [Wang 1998]; 0.04 mM for NADP+ (reaction with acetaldehyde, enzyme form ALDH1) [Wang 1998]; 0.058 mM for acetaldehyde (reaction with NADP+, enzyme form ALDH5) [Wang 1998]; 0.099 mM for NADP+ (reaction with propanal, enzyme form ALDH1) [Wang 1998]; 0.39 mM for propanal (reaction with NADP+, enzyme form ALDH5) [Wang 1998]; 0.447 mM for NADP+ (reaction with propanal, enzyme form ALDH2) [Wang 1998]; 0.64 mM for NADP+ (reaction with acetaldehyde, enzyme form ALDH5) [Wang 1998]; 0.7 mM for propanal (reaction with NAD+, enzyme form ALDH1) [Wang 1998]; 0.83 mM for propanal (reaction with NAD+, enzyme form ALDH5) [Wang 1998]; 1.1 mM for NAD+ (reaction with propanal, enzyme form ALDH2) [Wang 1998]; 1.4 mM for NADP+ (reaction with acetaldehyde, enzyme form ALDH2) [Wang 1998]; 3.47 mM for NADP+ (reaction with propanal, enzyme form ALDH5) [Wang 1998]; 6.43 mM for NAD+ (reaction with propanal, enzyme form ALDH5) [Wang 1998]; 17.4 mM for NAD+ (reaction with propanal, enzyme form ALDH1) [Wang 1998]; 0.013 mM for benzaldehyde [Rietveld 1987]; 0.016 mM for 2-Bromobenzaldehyde [Rietveld 1987]; 0.0165 mM for 2-Fluorobenzaldehyde [Rietveld 1987]; 0.017 mM for 2-Chlorobenzaldehyde [Rietveld 1987]
Specific activity in Saccharomyces cerevisiae: 20.6 µmol/min/mg [Tamaki 1982, Tamaki 1977]; 0.42 µmol/min/mg (activity in isolated mitochondria) [Boubekeur 2001]
Function in Saccharomyces cerevisiae: evolution physiological function of the regulatory mechanism for NAD+-dependent ALDHs via cysteine oxidation and vicinal disulfide formation using yeast Ald4 (EC 1.2.1.5) and Ald6. While both enzymes convert aldehyde to acetate and are important for yeast ethanol metabolism, they differ in cofactor utilization and the regulatory mechanism. Ald4 prefers NAD+ while Ald6 is NADP+-dependent. The regulation of activity via disulfide formation between the catalytic cysteine and adjacent regulatory cysteine is only present in the NAD+-dependent Ald4, but not in the NADP+-dependent Ald6. This regulatory mechanism for Ald4 ensures the fast inactivation of Ald4 upon oxidation and the reactivation upon reduction [Zhang 2020]; metabolism regulation of activity via disulfide formation between the catalytic cysteine and adjacent regulatory cysteine is only present in the NAD+-dependent Ald4, but not in the NADP+-dependent Ald6. This regulatory mechanism for Ald4 ensures the fast inactivation of Ald4 upon oxidation and the reactivation upon reduction. Isozymes Ald4, Ald5 and Ald6 play important roles in yeast survival when using ethanol as the carbon source. Both Ald4 and Ald5 preferentially use NAD+ as cofactors in cells while Ald6 only utilizes NADP+. With ethanol as the carbon source, the pentose phosphate pathway, a major pathway to generate NADPH, is shut down as the substrate is not available. Instead of cysteine, Ald6 has a serine next to the active site cysteine. As the regulatory cysteine inactivates Ald4 during oxidative stress, Ald6 remains active while Ald4 is inactivated, thus diverting all acetaldehyde to Ald6 for the production of NADPH. This way, yeast can survive oxidative stress better [Zhang 2020]; physiological function Ald4 converts aldehyde to acetate and are important for yeast ethanol metabolism [Zhang 2020]; physiological function (enzyme ALDH is responsible for catalytic detoxification from aldehyde-induced cytotoxicity. ALDH has been reported to be involved in pseudo-ligandin properties both for nonaldehydic endobiotics and xenobiotics) [BRENDA reference 762793]
Localisation in Saccharomyces cerevisiae: cytosol (enzyme form ALDH1) [Wang 1998]; mitochondrion (enzyme form ALDH5) [Wang 1998]; mitochondrion [Boubekeur 2001, Zhang 2020]
Source tissue in Saccharomyces cerevisiae: commercial preparation [BRENDA reference 762793]
Variants in Saccharomyces cerevisiae: C325S site-directed mutagenesis, the mutant strain is more sensitive against H2O2 treatment than the wild-type and shows lower NADPH concentration [Zhang 2020]; construction of an Ald4 knockout (DELTAald4) strain, the mutant strain is more sensitive against H2O2 treatment than the wild-type [Zhang 2020]
Subunits in Saccharomyces cerevisiae: x * 53904, enzyme form ALDH5, mass spectrometric analysis [Wang 1998]; x * 54570, enzyme form ALDH1, mass spectrometric analysis [Wang 1998]; tetramer (4 * 57000, SDS-PAGE) [Tamaki 1977]
Molecular weight in Saccharomyces cerevisiae: 53904 Da (x * 53904, enzyme form ALDH5, mass spectrometric analysis) [Wang 1998]; 54570 Da (x * 54570, enzyme form ALDH1, mass spectrometric analysis) [Wang 1998]; 207000 Da (sucrose density gradient centrifugation) [Tamaki 1982]; 57000 Da (4 * 57000, SDS-PAGE) [Tamaki 1977]; 170000 Da (gel filtration) [Tamaki 1977]
pH optimum in Saccharomyces cerevisiae: 9.3 (reaction with propanal and NAD+ or NADP+) [Tamaki 1982, Tamaki 1977]; 7.4 (assay at) [BRENDA reference 762793]
Temperature optimum in Saccharomyces cerevisiae: 25 assay at [Aquino Neto 2011]; 25 °C (assay at) [BRENDA reference 762793]
Thermal stability in Saccharomyces cerevisiae: 25 °C (90 min, about 80% loss of activity without a stabilizer, about 20% loss of activity in presence of 24% v/v of ethanediol) [Bostian 1978]; 25 °C (60 min, about 60% loss of activity without stabilizer, about 10% loss of activity in presence of 5 mM NAD+) [Bostian 1978]; 25 °C (70 min, about 80% loss of activity without stabilizer, about 15% loss of activity in presence of 50 mM KCl) [Bostian 1978]
Storage in Saccharomyces cerevisiae: -25°C, 50 mM potassium phosphate, pH 6.8, 2 mM 2-mercaptoethanol, 1 mM EDTA, 2 mM propionic acid, 0.6 mM PMSF, stable for at least 3 months [Tamaki 1982, Tamaki 1977]
Cloning in Saccharomyces cerevisiae: expression in Escherichia coli [Wang 1998]; gene ald4, recombinant expression of wild-type Ald4 and mutant Ald4 C325S enzymes, as well as Ald4 knockout (DELTAald4) strain under the original promoter of Ald4 [Zhang 2020]
Application in Saccharomyces cerevisiae: ALDH2 may have antioxidant properties. Yeast ALDH significantly and dose-dependently attenuates HX/XO-generated O2S- signal [Szoecs 2007]; energy production preparation of a bioanode for use in ethanol oxidation. The bioanode is obtained via immobilization of dehydrogenase enzymes (alcohol dehydrogenase or aldehyde dehydrogenase) with polyamidoamine dendrimers onto carbon paper platforms, using the layer-by-layer technique. The prepared bioanode proves to be capable of producing good power density values [Aquino Neto 2011]; analysis (ALDH is hereby proposed as a subtle nanoparticle determinant of kolaviron bioavailability and efficacy) [BRENDA reference 762793]
Names used in Saccharomyces cerevisiae: acetaldehyde dehydrogenase [Boubekeur 2001]; ALD4 (previously named ALD7) [Boubekeur 2001]; K-ACDH [Boubekeur 2001]; aldehyde dehydrogenase 2 [Szoecs 2007]; ALDH2 [Szoecs 2007]; ALD4 [Zhang 2020]; NAD+-dependent Ald4 [Zhang 2020]

Protein in Sulfurisphaera tokodaii: ST0064 (Q976X5) [Liu 2013, Gonzalez-Segura 2015]
Natural substrates and products in Sulfurisphaera tokodaii: an aldehyde + NAD+ + H2O -> a carboxylate + NADH + H+ [Gonzalez-Segura 2015]; an aldehyde + NADP+ + H2O -> a carboxylate + NADPH + H+ [Gonzalez-Segura 2015]
Substrates and products in Sulfurisphaera tokodaii: 1,3-dihydroxyacetone + NAD+ + H2O -> ? + NADH + H+ (53.93% of the activity compared to acetaldehyde) [Liu 2013]; 3-nitrobenzaldehyde + NAD+ + H2O -> 3-nitrobenzoate + NADH + H+ (32.98% of the activity compared to acetaldehyde) [Liu 2013]; acetaldehyde + NAD+ + H2O -> acetate + NADH + H+ (kcat/KM for NAD+ with acetaldehyde as cosubstrate is 2.5fold higher compared to NADP+) [Liu 2013]; acetaldehyde + NADP+ + H2O -> acetate + NADPH [Liu 2013]; benzaldehyde + NAD+ + H2O -> benzoate + NADH + H+ (35.5% of the activity compared to acetaldehyde) [Liu 2013]; butyraldehyde + NAD+ + H2O -> butyrate + NADH + H+ (48.15% of the activity compared to acetaldehyde) [Liu 2013]; D-glyceraldehyde + NAD+ + H2O -> D-glycerate + NADH + H+ (50.25% of the activity compared to acetaldehyde. kcat/KM for NAD+ with D-glyceraldehyde as cosubstrate is 3.8fold higher compared to NADP+) [Liu 2013]; D-glyceraldehyde + NADP+ + H2O -> D-glycerate + NADPH (50.25% of the activity compared to acetaldehyde) [Liu 2013]; D-glyceraldehyde 3-phosphate + NAD+ + H2O -> D-glycerate 3-phosphate + NADH + H+ (52.7% of the activity compared to acetaldehyde) [Liu 2013]; glycolaldehyde + NAD+ + H2O -> glycolate + NADH + H+ (75.43% of the activity compared to acetaldehyde) [Liu 2013]; no activity with methanol or ethanol [Liu 2013]; propionaldehyde + NAD+ + H2O -> propionate + NADH + H+ (56.22% of the activity compared to acetaldehyde) [Liu 2013]
Cofactors in Sulfurisphaera tokodaii: NAD+ (kcat/KM for NAD+ with acetaldehyde as cosubstrate is 2.5fold higher compared to NADP+. kcat/KM for NAD+ with D-glyceraldehyde as cosubstrate is 3.8fold higher compared to NADP+) [Liu 2013]; NADP+ (kcat/KM for NAD+ with acetaldehyde as cosubstrate is 2.5fold higher compared to NADP+. kcat/KM for NAD+ with D-glyceraldehyde as cosubstrate is 3.8fold higher compared to NADP+) [Liu 2013]; NAD+ [Gonzalez-Segura 2015]; NADP+ [Gonzalez-Segura 2015]
Metals and ions in Sulfurisphaera tokodaii: K+ (500 mM, 1.3fold activation) [Liu 2013]; Li+ (500 mM, 107% of the activity compared to activity without metal ions) [Liu 2013]; Mg2+ (20 mM, 107% of the activity compared to activity without metal ions) [Liu 2013]; Na+ (500 mM, 1.2fold activation) [Liu 2013]
Activators (+) in Sulfurisphaera tokodaii: NH4+ (500 mM, 1.31fold activation) [Liu 2013]
Inhibitors (-) in Sulfurisphaera tokodaii: 2-mercaptoethanol (10% (v/v), 55% inhibition) [Liu 2013]; acetone (10% (v/v), 21% inhibition) [Liu 2013]; DMSO (10% (v/v), 32% inhibition) [Liu 2013]; EDTA (50 mM, 22% inhibition) [Liu 2013]; ethanediol (10% (v/v), 60% inhibition) [Liu 2013]; guanidine hydrochloride (10% (v/v), 42% inhibition) [Liu 2013]; H2O2 (the loss of activity induced by H2O2 can be restored by reducing agents, although a decrease of the restored activity is observed upon addition of 10 mM dithiothreitol) [Liu 2013]; nitroglycerin (more than half of the original activity is retained in the presence of 5.5 mM nitroglycerin and approximate 80% of the activity is lost by the addition of 11 mM nitroglycerin. Dithiothreitol and alpha-lipoic acid can also restore the nitroglycerin inactivated dehydrogenation to more than half of the original activity) [Liu 2013]; PEG-400 (10% (v/v), 16% inhibition) [Liu 2013]; PMSF (50 mM, no loss of activity) [Liu 2013]; Urea (500 mM, 44% inhibition) [Liu 2013]
KM in Sulfurisphaera tokodaii: 0.84 mM for NAD+ (pH 8, 80°C) [Liu 2013]; 3.81 mM for NADP+ (pH 8, 80°C) [Liu 2013]; 6.12 mM for D-glyceraldehyde 3-phosphate (pH 8, 80°C) [Liu 2013]; 6.38 mM for acetaldehyde (pH 8, 80°C) [Liu 2013]; 8.51 mM for D-glyceraldehyde (pH 8, 80°C) [Liu 2013]; 0.84 mM for NAD+ (pH and temperature not specified in the publication) [Gonzalez-Segura 2015]; 3.81 mM for NADP+ (pH and temperature not specified in the publication) [Gonzalez-Segura 2015]
kcat in Sulfurisphaera tokodaii: 0.83 s-1 for D-glyceraldehyde 3-phosphate (pH 8, 80°C) [Liu 2013]; 0.92 s-1 for D-glyceraldehyde (pH 8, 80°C) [Liu 2013]; 1.14 s-1 for acetaldehyde (pH 8, 80°C) [Liu 2013]; 2.05 s-1 for NAD+ (pH 8, 80°C) [Liu 2013]; 3.71 s-1 for NADP+ (pH 8, 80°C) [Liu 2013]
kcat/KM in Sulfurisphaera tokodaii: 0.11 mM-1 s-1 for D-glyceraldehyde (pH 8, 80°C) [Liu 2013]; 0.14 mM-1 s-1 for D-glyceraldehyde 3-phosphate (pH 8, 80°C) [Liu 2013]; 0.18 mM-1 s-1 for acetaldehyde (pH 8, 80°C) [Liu 2013]; 0.98 mM-1 s-1 for NADP+ (pH 8, 80°C) [Liu 2013]; 2.45 mM-1 s-1 for NAD+ (pH 8, 80°C) [Liu 2013]; 0.974 mM-1 s-1 for NADP+ (pH and temperature not specified in the publication) [Gonzalez-Segura 2015]; 2.44 mM-1 s-1 for NAD+ (pH and temperature not specified in the publication) [Gonzalez-Segura 2015]
Subunits in Sulfurisphaera tokodaii: tetramer (4 * 50000, SDS-PAGE) [Liu 2013]; tetramer (4 * 51300, calculation from sequence) [Liu 2013]
Molecular weight in Sulfurisphaera tokodaii: 50000 Da (4 * 50000, SDS-PAGE) [Liu 2013]; 51300 Da (4 * 51300, calculation from sequence) [Liu 2013]; 200000 Da (gel filtration) [Liu 2013]
pH optimum in Sulfurisphaera tokodaii: 8 [Liu 2013]
pH range in Sulfurisphaera tokodaii: 6-9 (pH 6.0: about 60% of maximal activity, pH 9.0: about 90% of maximal activity) [Liu 2013]
Temperature optimum in Sulfurisphaera tokodaii: 80 °C [Liu 2013]
Temperature range in Sulfurisphaera tokodaii: 70-90 °C (70°C: about 50% of maximal activity, 90°C: about 90% of maximal activity) [Liu 2013]
Thermal stability in Sulfurisphaera tokodaii: coenzyme NAD+ or NADP+ can regulate the enzymatic thermostability [Liu 2013]; 70-80 °C (about 20% increase of activity after treatment at 70 and 80°C for 2 h, probably due to thermal activation of the enzyme) [Liu 2013]; 90 °C (half-life: 4 h. Significant protection against thermal inactivation by 1 mM NAD+ or NADP+ when the preheating time is above 4 h at 90°C) [Liu 2013]
Stability in Sulfurisphaera tokodaii: the enzyme is stable to 50 mM PMSF [Liu 2013]
Organic solvents in Sulfurisphaera tokodaii: 2-mercaptoethanol (10% (v/v), 55% loss of activity) [Liu 2013]; Acetone (10% (v/v), 21% loss of activity) [Liu 2013]; DMSO (10% (v/v),% loss of activity) [Liu 2013]; Ethanol (10% (v/v), 2% loss of activity) [Liu 2013]; Ethylene glycol (10% (v/v), 60% loss of activity) [Liu 2013]; guanidine-HCl (10% (v/v), 42% loss of activity) [Liu 2013]; isopropanol (10% (v/v), 8% loss of activity) [Liu 2013]; Methanol (10% (v/v), 7% loss of activity) [Liu 2013]; polyethyleneglycol (PEG-400, 10% (v/v), 16% loss of activity) [Liu 2013]; SDS (10% (v/v), 3% loss of activity) [Liu 2013]; urea (500 mM, 44% loss of activity) [Liu 2013]
Names used in Sulfurisphaera tokodaii: ST0064 [Liu 2013]; ALDH [Gonzalez-Segura 2015]

References:
[Wang 1998] Wang, X.; Mann, C.J.; Bai, Y.; Ni, L.; Weiner, H. Molecular cloning, characterization, and potential roles of cytosolic and mitochondrial aldehyde dehydrogenases in ethanol metabolism in Saccharomyces cerevisiae (1998), J. Bacteriol., 180, 822-830.
[Senior 1988] Senior, d.J.; Tasi, C.S. Purification and characterization of aldehyde dehydrogenase from rat liver mitochondria (1988), Arch. Biochem. Biophys., 262, 211-220.
[Evces 1989] Evces, S.; Lindahl, R. Characterization of rat cornea aldehyde dehydrogenase (1989), Arch. Biochem. Biophys., 274, 518-524.
[Jeng 1991] Jeng, J.; Weiner, H. Purification and characterization of catalytically active precursor of rat liver mitochondrial aldehyde dehydrogenase expressed in Escherichia coli (1991), Arch. Biochem. Biophys., 289, 214-222.
[Rietveld 1987] Rietveld, E.C.; de Zwart, M.; Cox, P.G.F.; Seutter-Berlage, F. Substituent effects during the rat liver aldehyde dehydrogenase catalyzed oxidation of aromatic aldehydes (1987), Biochim. Biophys. Acta, 914, 162-169.
[Lindahl 1985] Lindahl, R.; Baggett, D.W.; Winters, A.L. Characterization of aldehyde dehydrogenase from HTC rat hepatoma cells (1985), Biochim. Biophys. Acta, 843, 180-185.
[Tamaki 1982] Tamaki, N.; Hama, T. Aldehyde dehydrogenase from bakers yeast (1982), Methods Enzymol., 89, 469-473.
[Tamaki 1977] Tamaki, N.; Nakamura, M.; Kimura, K.; Hama, T. Purification and properties of aldehyde dehydrogenase from Saccharomyces cerevisiae (1977), J. Biochem., 82, 73-79.
[Bostian 1978] Bostian, K.A.; Betts, G.F. Kinetics and reaction mechanism of potassium-activated aldehyde dehydrogenase from Saccharomyces cerevisiae (1978), Biochem. J., 173, 787-798.
[Perozich 2000] Perozich, J.; Kuo, I.; Wang, B.C.; Boesch, J.S.; Hempel, J. Shifting the NAD/NADP preference in class 3 aldehyde dehydrogenase (2000), Eur. J. Biochem., 267, 6197-6203.
[Boubekeur 2001] Boubekeur, S.; Camougrand, N.; Bunoust, O.; Rigoulet, M.; Guerin, B. Participation of acetaldehyde dehydrogenases in ethanol and pyruvate metabolism of the yeast Saccharomyces cerevisiae (2001), Eur. J. Biochem., 268, 5057-5065.
[Szoecs 2007] Szoecs, K.; Lassegue, B.; Wenzel, P.; Wendt, M.; Daiber, A.; Oelze, M.; Meinertz, T.; Muenzel, T.; Baldus, S. Increased superoxide production in nitrate tolerance is associated with NAD(P)H oxidase and aldehyde dehydrogenase 2 downregulation (2007), J. Mol. Cell. Cardiol., 42, 1111-1118.
[Liu 2013] Liu, T.; Hao, L.; Wang, R.; Liu, B. Molecular characterization of a thermostable aldehyde dehydrogenase (ALDH) from the hyperthermophilic archaeon Sulfolobus tokodaii strain 7 (2013), Extremophiles, 17, 181-190.
[Mali 2016] Mali, V.R.; Deshpande, M.; Pan, G.; Thandavarayan, R.A.; Palaniyandi, S.S. Impaired ALDH2 activity decreases the mitochondrial respiration in H9C2 cardiomyocytes (2016), Cell. Signal., 28, 1-6.
[Gonzalez-Segura 2015] Gonzalez-Segura, L.; Riveros-Rosas, H.; Julian-Sanchez, A.; Munoz-Clares, R.A. Residues that influence coenzyme preference in the aldehyde dehydrogenases (2015), Chem. Biol. Interact., 234, 59-74.
[Aquino Neto 2011] Aquino Neto, S.; Forti, J.; Zucolotto, V.; Ciancaglini, P.; de Andrade, A. Development of nanostructured bioanodes containing dendrimers and dehydrogenases enzymes for application in ethanol biofuel cells (2011), Biosens. Bioelectron., 26, 2922-2926 .
[Zhang 2020] Zhang, Y.; Wang, M.; Lin, H. A regulatory cysteine residue mediates reversible inactivation of NAD+-dependent aldehyde dehydrogenases to promote oxidative stress response (2020), ACS Chem. Biol., 15, 28-32 .
[BRENDA reference 762793] BRENDA reference 762793